Organism: Arabidopsis thaliana

Ligands in cell-cell communication lists:
EP1: listed by PlantPhoneDB; from IntAct; from BIOGRID; from interactome2.0

Receptor: CAM7
Protein name: Calmodulin-7